MNXR100331: Glycerate dehydrogenase

Reaction: NADH + H(+) + glyoxylate = glycolate + NAD(+)
Mass and charge balanced.
Compounds:
- NADH (MNXM10; chebi:57945), C21H27N7O14P2, charge -2, SMILES NC(=O)C1=CN([C@@H]2O[C@H](COP(=O)([O-])OP(=O)([O-])OC[C@H]3O[C@@H](N4C=NC5=C4N=CN=C5N)[C@H](O)[C@@H]3O)[C@@H](O)[C@H]2O)C=CC1
- H(+) (MNXM1; mnx:PROTON), H, charge 1, SMILES [H+]
- glyoxylate (MNXM69; chebi:36655), C2HO3, charge -1, SMILES O=CC(=O)[O-]
- glycolate (MNXM222; chebi:29805), C2H3O3, charge -1, SMILES O=C([O-])CO
- NAD(+) (MNXM8; chebi:57540), C21H26N7O14P2, charge -1, SMILES NC(=O)C1=CC=C[N+]([C@@H]2O[C@H](COP(=O)([O-])OP(=O)([O-])OC[C@H]3O[C@@H](N4C=NC5=C4N=CN=C5N)[C@H](O)[C@@H]3O)[C@@H](O)[C@H]2O)=C1
EC numbers: 1.1.1.26 (glyoxylate reductase); 1.1.1.28 (D-lactate dehydrogenase); 1.1.1.29 (glycerate dehydrogenase); 1.1.1.79 (glyoxylate reductase (NADP(+))); 1.1.1.8 (glycerol-3-phosphate dehydrogenase (NAD(+))); 1.1.1.81 (hydroxypyruvate reductase); 1.1.99.14 (glycolate dehydrogenase)

The same reaction in each source database:
- BiGG GLYCLTD_m (Glycerate dehydrogenase): Nicotinamide adenine dinucleotide + Glycolate C2H3O3 = H+ + Nicotinamide adenine dinucleotide - reduced + Glyoxylate
- BiGG GLYCLTDx (Glycolate dehydrogenase (NAD)): Glycolate C2H3O3 + Nicotinamide adenine dinucleotide = Glyoxylate + H+ + Nicotinamide adenine dinucleotide - reduced
- KEGG R00717 (glycolate:NAD+ oxidoreductase): Glycolate + NAD+ <=> Glyoxylate + NADH + H+
- MetaCyc GLYCOLATE-REDUCTASE-RXN: glycolate + NAD+ <=> H+ + NADH + glyoxylate
- Rhea 18229: glycolate + NAD(+) = glyoxylate + NADH + H(+)
- SABIO-RK 425: NAD+ + Glycolate = NADH + H+ + Glyoxylate
- ModelSEED rxn00512 (Glycolate:NAD+ oxidoreductase; Glycolate dehydrogenase (NAD); NADH-dependent glyoxylate reductase; NADH-glyoxylate reductase; R00717; R_Glycolate_NAD_oxidoreductase; glycolate dehydrogenase; glycolate:NAD+ oxidoreductase; glyoxylate reductase; glyoxylic acid reductase): NAD + Glycolate = NADH + Glyoxalate + H+
- ModelSEED rxn31400 (R_Glycolate_NAD__oxidoreductase; Glycolate dehydrogenase (NAD); Glycolate:NAD+ oxidoreductase; NADH-dependent glyoxylate reductase; NADH-glyoxylate reductase; R_Glycolate_NAD_oxidoreductase; R_R00717_p; glycolate dehydrogenase; glycolate:NAD+ oxidoreductase; glyoxylate reductase; glyoxylic acid reductase): NAD + Glycolate = NADH + Glyoxalate + H+
- ModelSEED rxn34300 (glycolate dehydrogenase; Glycolate dehydrogenase (NAD); Glycolate:NAD+ oxidoreductase; NADH-dependent glyoxylate reductase; NADH-glyoxylate reductase; R_Glycolate_NAD_oxidoreductase; R_R00476N_m; glycolate:NAD+ oxidoreductase; glyoxylate reductase; glyoxylic acid reductase): NAD + Glycolate = NADH + Glyoxalate + H+
- VMH GLYCLTDx: h + Nicotinamide adenine dinucleotide - reduced + glyoxylate => Nicotinamide adenine dinucleotide + glycolate
- VMH GLYCLTDxr: Nicotinamide adenine dinucleotide + glycolate => h + Nicotinamide adenine dinucleotide - reduced + glyoxylate
